Benzyl alcohol (JP18/NF/INN)
KEGG drug D00077
Also called: Ulesfia (TN)

[Properties]
Formula: C7H8O
Exact mass: 108.0575
Mol weight: 108.14

[Efficacy]
Pharmaceutic aid (antimicrobial preservative)

[Diseases]
Head lice infestation

[Classification]
Anatomical Therapeutic Chemical (ATC) classification > P ANTIPARASITIC PRODUCTS, INSECTICIDES AND REPELLENTS > P03 ECTOPARASITICIDES, INCL. SCABICIDES, INSECTICIDES AND REPELLENTS > P03A ECTOPARASITICIDES, INCL. SCABICIDES > P03AX Other ectoparasiticides, incl. scabicides > P03AX06 Benzyl alcohol
Risk category of Japanese OTC drugs > Third-class OTC drugs > Inorganic and organic chemicals > Benzyl alcohol
Drugs listed in the Japanese Pharmacopoeia > Chemicals
New drug approvals in the USA [br08319.html] > New molecular entities and new therapeutic biological products
New drug approvals in the USA, Europe and Japan [br08328.html] > Approval dates by FDA, EMA and PMDA

[Comment]
Same as: C00556
ATC code: P03AX06

[Cross-references]
CAS: 100-51-6
PubChem: 7847145
PDB-CCD: 010[PDBj]
LigandBox: D00077
NIKKAJI: J4.009F
